CFLAR: innate immunity interactions
Curated in InnateDB. Organism: Homo sapiens.

- ATG3 interacts with CFLAR (physical association; CFLAR dna). coimmunoprecipitation, lymphocyte, lymphoma cell line, PMID 19838173; affinity chromatography technology, PMID 19838173
- BCL6 interacts with CFLAR (transcriptional regulation; CFLAR dna). chromatin immunoprecipitation assay, B cell, ascites, PMID 19965633
- CASP8 physically interacts with CFLAR (physical interaction). anti tag coimmunoprecipitation, kidney cell line, PMID 15024054; coimmunoprecipitation, mononuclear cell, peripheral blood, PMID 17047155; anti tag coimmunoprecipitation, kidney cell line, PMID 9380701; pull down, PMID 9326610; two hybrid, PMID 9326610; two hybrid, PMID 9289491; enzymatic study, PMID 19343040; pull down, PMID 9228018; two hybrid, PMID 9228018; affinity chromatography technology, PMID 9326610; x-ray crystallography, PMID 19416807
- CFLAR physically interacts with DEDD (physical interaction). anti tag coimmunoprecipitation, kidney cell line, PMID 17193921; pull down, PMID 11965497
- CFLAR physically interacts with FADD (physical interaction). coimmunoprecipitation, monocyte, histiocytic lymphoma cell, PMID 17047155; anti tag coimmunoprecipitation, kidney cell line, PMID 12220669; two hybrid, PMID 9326610; pull down, PMID 9228018; two hybrid, PMID 9228018; affinity chromatography technology, PMID 9326610; coimmunoprecipitation, PMID 12220669; pull down, PMID 20829884
- CFLAR physically interacts with TRAF2 (physical interaction). anti tag coimmunoprecipitation, kidney tumor cell line, PMID 15024054
- Cleavage reaction involving CFLAR and CASP8 (cleavage reaction). protease assay, PMID 12097160
- Complex of 3 interactors (physical association). anti bait coimmunoprecipitation, epithelial cell, lung cancer cell line, PMID 22421964
- Complex of 3 interactors (physical association). anti tag coimmunoprecipitation, kidney cell line, PMID 9208847
- Complex of 4 interactors (physical association). anti bait coimmunoprecipitation, epithelial cell, lung cancer cell line, PMID 22421964
- Complex of 5 interactors (physical association). anti bait coimmunoprecipitation, lymphocyte, PMID 15993755
- EP300 interacts with CFLAR (physical association; CFLAR dna). chromatin immunoprecipitation assays, T cell, T-lymphocyte cell line, PMID 15286281
- MAP3K14 physically interacts with CFLAR (physical interaction). anti tag coimmunoprecipitation, kidney cell line, PMID 11002417
- NFKB1 physically interacts with CFLAR (physical interaction). anti tag coimmunoprecipitation, kidney cell line, PMID 13679070
- RIPK1 physically interacts with CFLAR (physical interaction). anti tag coimmunoprecipitation, kidney cell line, PMID 11002417; coimmunoprecipitation, monocyte, histiocytic lymphoma cell, PMID 17047155
- RIPK2 physically interacts with CFLAR (physical interaction). anti tag coimmunoprecipitation, epithelial cell, kidney cell line, PMID 9575181